AZ10606120
Mus musculus, Comparative Toxicogenomics Database, MeSH C000602458

Effects on cell and tissue processes:
- AZ10606120 inhibits the reaction [[[Adenosine Triphosphate results in increased activity of P2RX7 protein] which affects cellular nitric oxide homeostasis] which results in increased abundance of Nitric Oxide], in Microglia, Cell Line (PMID 23431238)
- AZ10606120 inhibits the reaction [[Adenosine Triphosphate results in increased activity of P2RX7 protein] which results in increased organic cation transport], in Microglia, Cell Line (PMID 23431238)
- AZ10606120 inhibits the reaction [[Adenosine Triphosphate results in increased activity of P2RX7 protein] which results in increased positive regulation of cell death], in Microglia, Cell Line (PMID 23431238)
- AZ10606120 inhibits the reaction [[[Adenosine Triphosphate results in increased activity of P2RX7 protein] which affects reactive oxygen species metabolic process] which results in increased abundance of Reactive Oxygen Species], in Microglia, Cell Line (PMID 23431238)
